# xylan degradation locus of Bifidobacterium animalis subsp. animalis (PUL0140)

Experimentally studied polysaccharide utilization locus (dbCAN-PUL).
Substrate: xylan
Direction: degradation
Organism: Bifidobacterium animalis subsp. animalis
Genome: CP028460, 622448-639066
Loci: CNCMI4602_0516-CNCMI4602_0526
Evidence: sequence homology analysis
PMID: 30306201
CAZyme families: CE20|CE20,GH43_10|CBM91,GH43_11|CBM91,GH43_12
Paper: Staying alive: growth and survival of Bifidobacterium animalis subsp. animalis under in vitro and in vivo conditions. 30306201, Appl Microbiol Biotechnol. 2018 Dec;102(24):10645-10663. doi: 10.1007/s00253-018-9413-7. Epub 2018 Oct 10.

Members of the Bifidobacterium genus are widely used as probiotics in fermented milk products. Bifidobacterium animalis subsp. animalis CNCM I-4602 grows and survives poorly in reconstituted skimmed milk (RSM). Availing of genome and transcriptome information, this poor growth and survival phenotype in milk was substantially improved by the addition of certain compounds, such as yeast extract, uric acid, glutathione, cysteine, ferrous sulfate, and a combination of magnesium sulfate and manganese sulfate. Carbohydrate utilization of CNCM I-4602 was also investigated, allowing the identification of several carbohydrate utilization gene clusters, and highlighting this strain's inability to utilize lactose, unlike the type strain of this subspecies, B. animalis subsp. animalis ATCC25527 and the B. animalis subsp. lactis subspecies. In addition, the ability of B. animalis subsp. animalis CNCM I-4602 to colonize a murine model was investigated, which showed that this strain persists in the murine gut for a period of at least 4 weeks. Associated in vivo transcriptome analysis revealed that, among other genes, a gene cluster encoding a predicted type IVb tight adherence (Tad) pilus was upregulated, indicating that this extracellular structure plays a role in the colonization/adaptation of the murine gastrointestinal tract by this strain.

Genes in order:

CNCMI4602_0516, 1-1353 (+): xylose isomerase
CNCMI4602_0517, 1783-3465 (+): CAZyme, GH43_12
CNCMI4602_0518, 3630-4646 (-): transcription factor, LacI,DBD-SUPERFAMILY + 0036955
CNCMI4602_0519, 4978-6255 (+): signal transduction protein, SBP_bac_1
CNCMI4602_0520, 6363-7421 (+): transporter, TC 3.A.1.1.25
CNCMI4602_0521, 7423-8292 (+): transporter, TC 3.A.1.1.18
CNCMI4602_0522, 8370-9995 (+): CAZyme, GH43_11 + CBM91
CNCMI4602_0523, 9998-12028 (+): CAZyme, CE20 + CE20
CNCMI4602_0524, 12265-13428 (+): esterase
CNCMI4602_0525, 13441-15000 (-): CAZyme, GH43_10 + CBM91
CNCMI4602_0526, 15090-16619 (-): xylulose kinase